MNXR120810: reaction in the MetaNetX namespace

Reaction: S-adenosyl-L-homocysteine + PGL-tb + H(+) = S-adenosyl-L-methionine + a [2,4-di-O-methyl-alpha-L-fucopyranosyl-(1->3)-alpha-L-rhamnopyranosyl-(1->3)-2-O-methyl-alpha-L-rhamnopyranosyl] dimycocerosyl phenol-phthiocerol
Mass and charge balanced.
Compounds:
- S-adenosyl-L-homocysteine (MNXM1102167; chebi:57856), C14H20N6O5S, charge 0, SMILES NC1=NC=NC2=C1N=CN2[C@@H]1O[C@H](CSCC[C@H]([NH3+])C(=O)[O-])[C@@H](O)[C@H]1O
- PGL-tb (MNXM168848; metacycM:CPD-18579), C101H181O18*6, charge 0, SMILES [*]CCCCCCCCCCCCC[C@@H]([*])C[C@@H](C)C[C@@H](C)C[C@@H](C)C(=O)O[C@H](CCCCCCCCCCCCC[*]C1=CC=C(O[C@@H]2O[C@@H](C)[C@H](O)[C@@H](O[C@@H]3O[C@@H](C)[C@H](O)[C@@H](O[C@@H]4O[C@@H](C)[C@@H](OC)[C@@H](OC)[C@@H]4OC)[C@H]3O)[C@H]2OC)C=C1)C[C@@H](CCCC[C@H](C)[C@@H](C[*])OC)OC(=O)[C@H](C)C[C@H](C)C[C@H](C)C[C@H]([*])CCCCCCCCCCCCC[*]
- H(+) (MNXM1; mnx:PROTON), H, charge 1, SMILES [H+]
- S-adenosyl-L-methionine (MNXM1363767; chebi:59789), C15H23N6O5S, charge 1, SMILES C[S+](CC[C@H]([NH3+])C(=O)[O-])C[C@H]1O[C@@H](N2C=NC3=C2N=CN=C3N)[C@H](O)[C@@H]1O
- a [2,4-di-O-methyl-alpha-L-fucopyranosyl-(1->3)-alpha-L-rhamnopyranosyl-(1->3)-2-O-methyl-alpha-L-rhamnopyranosyl] dimycocerosyl phenol-phthiocerol (MNXM164433; metacycM:CPD-18684), C100H179O18*6, charge 0, SMILES [*]CCCCCCCCCCCCC[C@@H]([*])C[C@@H](C)C[C@@H](C)C[C@@H](C)C(=O)O[C@H](CCCCCCCCCCCCC[*]C1=CC=C(O[C@@H]2O[C@@H](C)[C@H](O)[C@@H](O[C@@H]3O[C@@H](C)[C@H](O)[C@@H](O[C@@H]4O[C@@H](C)[C@@H](OC)[C@@H](O)[C@@H]4OC)[C@H]3O)[C@H]2OC)C=C1)C[C@@H](CCCC[C@H](C)[C@@H](C[*])OC)OC(=O)[C@H](C)C[C@H](C)C[C@H](C)C[C@H]([*])CCCCCCCCCCCCC[*]
EC numbers: 2.1.1.M16

The same reaction in each source database:
- MetaCyc RXN-17282: S-adenosyl-L-methionine + a [2,4-di-O-methyl-alpha-L-fucopyranosyl-(1->3)-alpha-L-rhamnopyranosyl-(1->3)-2-O-methyl-alpha-L-rhamnopyranosyl] dimycocerosyl phenol-phthiocerol => PGL-tb + S-adenosyl-L-homocysteine + H+
